IRF1 (Homo sapiens): relations recorded in PhosphoSitePlus

IRF1 has its phosphorylation controlled by GSK3B [PMID 30854564]; IKBKE [PMID 24396068].